mdl_modif.ode (SBML model, repository matthiaskoenig/sbmlutils)

XPP model
This model was converted from XPP ode format to SBML using sbmlutils-0.1.5a6.
# mdl_modif.ode
# Internal settings
@ maxstore=1000000,toler=1e-6,dtmax=0.01,t0=10000,total=10000,trans=15000,meth=qualrk,xp=t,yp=vthl1,xlo=15000,xhi=20000,ylo=-80,yhi=20,bound=1000,output='hfs.dat'
# Parkinsonian control parameter tpark=5000 parameter ggpe2gpen=1 parameter ggpe2gpep=0 ggpe2gpe(t)=ggpe2gpen+(ggpe2gpep-ggpe2gpen)*heav(t-tpark) parameter iappgpen=-0.5 parameter iappgpep=-2.3 iappgpe(t)=iappgpen+(iappgpep-iappgpen)*heav(t-tpark)
# HFS control parameter thfs=10000 parameter imhfsstn=171.4 parameter tmhfs=6 parameter whfs=0.3 ihfsstn(t)=imhfsstn*ym(sin(2*pi*t/tmhfs))*(1-ym(sin(2*pi*(t+whfs)/tmhfs)))*heav(t-thfs)
# sensorimotor control parameter imsmthl=8 parameter tmsmthl=25 parameter wsmthl=5 parameter dsmthl=80 ismthl(t)=imsmthl*ym(sin(2*pi*(t-dsmthl)/tmsmthl))*(1-ym(sin(2*pi*(t-dsmthl+wsmthl)/tmsmthl)))
# STN parameters
parameter cmstn=1
parameter glstn=2.25 parameter vlstn=-60
parameter gnastn=37.5 parameter vnastn=55 parameter thtmstn=-30 parameter sigmstn=15 parameter ththstn=-39 parameter sighstn=3.1 parameter tauh0stn=1 parameter tauh1stn=500 parameter ththtaustn=-57 parameter sightaustn=3 parameter phihstn=0.75
parameter gkstn=45 parameter vkstn=-80 parameter thtnstn=-32 parameter signstn=8 parameter taun0stn=1 parameter taun1stn=100 parameter thtntaustn=-80 parameter signtaustn=26 parameter phinstn=0.75
parameter gcastn=0.5 parameter vcastn=140 parameter thtsstn=-39 parameter sigsstn=8
parameter gtstn=0.5 parameter thtastn=-63 parameter sigastn=7.8 parameter thtbstn=0.25 parameter sigbstn=0.07 parameter thtrstn=-67 parameter sigrstn=2 parameter taur0stn=7.1 parameter taur1stn=17.5 parameter thtrtaustn=68 parameter sigrtaustn=2.2 parameter phirstn=0.5
parameter gahpstn=9 parameter k1stn=15 parameter kcastn=22.5 parameter phixcastn=0.75 parameter epsxcastn=5e-5
parameter alphastn=5 parameter betastn=1 parameter thtgstn=30 parameter thtghmstn=-39 parameter sigghmstn=8
parameter ggpe2stn=0.9 parameter vgpe2stn=-100
parameter im0stn=2
# GPe and GPi shared parameters
parameter cmgp=1
parameter glgp=0.1 parameter vlgp=-55
parameter gnagp=120 parameter vnagp=55 parameter thtmgp=-37 parameter sigmgp=10 parameter ththgp=-58 parameter sighgp=12 parameter tauh0gp=0.05 parameter tauh1gp=0.27 parameter ththtaugp=-40 parameter sightaugp=12 parameter phihgp=0.05
parameter gkgp=30 parameter vkgp=-80 parameter thtngp=-50 parameter signgp=14 parameter taun0gp=0.05 parameter taun1gp=0.27 parameter thtntaugp=-40 parameter signtaugp=12 parameter phingp=0.05
parameter gcagp=0.1 parameter vcagp=120 parameter thtsgp=-35 parameter sigsgp=2
parameter gtgp=0.5 parameter thtagp=-57 parameter sigagp=2 parameter thtrgp=-70 parameter sigrgp=2 parameter taurggp=30 parameter phirgp=1
parameter gahpgp=30 parameter k1gp=30 parameter kcagp=20 epsxcagp=1e-4
parameter alphagp=2 parameter thtggp=20 parameter thtghmgp=-57 parameter sigghmgp=2
# GPe non-shared parameters
parameter betagpe=0.04
parameter gstn2gpe=0.3 parameter vstn2gpe=0
parameter vgpe2gpe=-80
parameter im0gpe=0.3
# GPi non-shared parameters
parameter betagpi=0.08
parameter gstn2gpi=1 parameter vstn2gpi=0
parameter thtstn2gpi=0
parameter iappgpi=-1.2
# Thl parameters
parameter cmthl=1
parameter glthl=0.05 parameter vlthl=-70
parameter gnathl=3 parameter vnathl=50 parameter thtmthl=-37 parameter sigmthl=7 parameter thththl=-41 parameter sighthl=4 parameter ah0thl=0.128 parameter thtahthl=-46 parameter sigahthl=18 parameter bh0thl=4 parameter thtbhthl=-23 parameter sigbhthl=5 parameter phihthl=1
parameter gkthl=5 parameter vkthl=-90
parameter gtthl=5 parameter vtthl=0 parameter thtpthl=-60 parameter sigpthl=6.2 parameter thtrthl=-84 parameter sigrthl=4 parameter taur0thl=28 # For 'fast' T-current: taur0thl=5 parameter taur1thl=1 parameter thtrtauthl=-25 parameter sigrtauthl=10.5 # For 'fast' T-current: sigrtauthl=15 parameter phirthl=2.5
parameter ggpi2thl=0.15 parameter vgpi2thl=-85
# Auxiliary parameters
parameter sigym=0.001
# STN functions
minfstn(v)=1/(1+exp(-(v-thtmstn)/sigmstn)) hinfstn(v)=1/(1+exp((v-ththstn)/sighstn)) ninfstn(v)=1/(1+exp(-(v-thtnstn)/signstn)) sinfstn(v)=1/(1+exp(-(v-thtsstn)/sigsstn)) ainfstn(v)=1/(1+exp(-(v-thtastn)/sigastn)) binfstn(r)=1/(1+exp(-(r-thtbstn)/sigbstn))-1/(1+exp(thtbstn/sigbstn)) rinfstn(v)=1/(1+exp((v-thtrstn)/sigrstn)) tauhstn(v)=tauh0stn+tauh1stn/(1+exp((v-ththtaustn)/sightaustn)) taunstn(v)=taun0stn+taun1stn/(1+exp((v-thtntaustn)/signtaustn)) taurstn(v)=taur0stn+taur1stn/(1+exp((v-thtrtaustn)/sigrtaustn)) hminfstn(v)=1/(1+exp(-(v-thtghmstn)/sigghmstn))
# GPe and GPi shared functions
minfgp(vg)=1/(1+exp(-(vg-thtmgp)/sigmgp)) hinfgp(vg)=1/(1+exp((vg-ththgp)/sighgp)) ninfgp(vg)=1/(1+exp(-(vg-thtngp)/signgp)) sinfgp(vg)=1/(1+exp(-(vg-thtsgp)/sigsgp)) ainfgp(vg)=1/(1+exp(-(vg-thtagp)/sigagp)) rinfgp(vg)=1/(1+exp((vg-thtrgp)/sigrgp)) tauhgp(vg)=tauh0gp+tauh1gp/(1+exp((vg-ththtaugp)/sightaugp)) taungp(vg)=taun0gp+taun1gp/(1+exp((vg-thtntaugp)/signtaugp)) hminfgp(vg)=1/(1+exp(-(vg-thtghmgp)/sigghmgp))
# Thl functions
minfthl(v)=1/(1+exp(-(v-thtmthl)/sigmthl)) hinfthl(v) = 1/(1+exp((v-thththl)/sighthl)) pinfthl(v) = 1/(1+exp(-(v-thtpthl)/sigpthl)) rinfthl(v) = 1/(1+exp((v-thtrthl)/sigrthl)) ahthl(v) = ah0thl*exp(-(v-thtahthl)/sigahthl) bhthl(v) = bh0thl/(1+exp(-(v-thtbhthl)/sigbhthl)) tauhthl(v) = 1/(ahthl(v)+bhthl(v)) taurthl(v)=taur0thl+taur1thl*exp(-(v-thtrtauthl)/sigrtauthl)
# Auxiliary functions
ym(v)=1/(1+exp(-v/sigym))
# STN currents
ilstn(v)=glstn*(v-vlstn) inastn(v,h)=gnastn*((minfstn(v))^3)*h*(v-vnastn) ikstn(v,n)=gkstn*n^4*(v-vkstn) iahpstn(v,xca)=gahpstn*(v-vkstn)*xca/(xca+k1stn) icastn(v)=gcastn*((sinfstn(v))^2)*(v-vcastn) itstn(v,r)=gtstn*((ainfstn(v))^3)*((binfstn(r))^2)*(v-vcastn)
sgpe2stn1=sgpe5+sgpe2 sgpe2stn2=sgpe6+sgpe1 sgpe2stn3=sgpe8+sgpe4 sgpe2stn4=sgpe7+sgpe3 sgpe2stn5=sgpe2+sgpe6 sgpe2stn6=sgpe1+sgpe5 sgpe2stn7=sgpe3+sgpe8 sgpe2stn8=sgpe4+sgpe7 igpe2stn[1..8]=ggpe2stn*sgpe2stn[j]*(vstn[j]-vgpe2stn)
# GPe and GPi shared currents
ilgp(v)=glgp*(v-vlgp) inagp(v,h)=gnagp*((minfgp(v))^3)*h*(v-vnagp) ikgp(v,n)=gkgp*(n^4)*(v-vkgp) iahpgp(v,xcag)=gahpgp*(v-vkgp)*xcag/(xcag+k1gp) icagp(v)=gcagp*((sinfgp(v))^2)*(v-vcagp) itgp(v,r)=gtgp*((ainfgp(v))^3)*r*(v-vcagp)
# GPe non-shared currents
sgpe2gpe1=sgpe2+sgpe3 sgpe2gpe2=sgpe1+sgpe5 sgpe2gpe3=sgpe4+sgpe8 sgpe2gpe4=sgpe3+sgpe1 sgpe2gpe5=sgpe6+sgpe7 sgpe2gpe6=sgpe5+sgpe2 sgpe2gpe7=sgpe8+sgpe3 sgpe2gpe8=sgpe7+sgpe4 igpe2gpe[1..8]=ggpe2gpe(t)*sgpe2gpe[j]*(vgpe[j]-vgpe2gpe)
sstn2gpe1=sstn8+sstn4 sstn2gpe2=sstn7+sstn3 sstn2gpe3=sstn1+sstn5 sstn2gpe4=sstn2+sstn6 sstn2gpe5=sstn4+sstn8 sstn2gpe6=sstn3+sstn7 sstn2gpe7=sstn5+sstn2 sstn2gpe8=sstn6+sstn1 istn2gpe[1..8]=gstn2gpe*sstn2gpe[j]*(vgpe[j]-vstn2gpe)
# GPi non-shared currents
sstn2gpi[1..8]=sstn[j] istn2gpi[1..8]=gstn2gpi*sstn2gpi[j]*(vgpi[j]-vstn2gpi)
# Thl currents
ilthl(v)=glthl*(v-vlthl) inathl(v,h)=gnathl*((minfthl(v))^3)*h*(v-vnathl) ikthl(v,h)=gkthl*((0.75*(1-h))^4)*(v-vkthl) itthl(v,r)=gtthl*((pinfthl(v))^2)*r*(v-vtthl)
sgpi2thl1=sgpi1+sgpi2+sgpi5+sgpi6 sgpi2thl2=sgpi3+sgpi4+sgpi7+sgpi8 igpi2thl[1..2]=ggpi2thl*sgpi2thl[j]*(vthl[j]-vgpi2thl)
# STN equations
vstn[1..8]'=(-ilstn(vstn[j])-inastn(vstn[j],hstn[j])-ikstn(vstn[j],nstn[j])-iahpstn(vstn[j],xcastn[j])-icastn(vstn[j])-itstn(vstn[j],rstn[j])-igpe2stn[j]+ihfsstn(t)+[j]*im0stn)/cmstn hstn[1..8]'=phihstn*(hinfstn(vstn[j])-hstn[j])/tauhstn(vstn[j]) nstn[1..8]'=phinstn*(ninfstn(vstn[j])-nstn[j])/taunstn(vstn[j]) rstn[1..8]'=phirstn*(rinfstn(vstn[j])-rstn[j])/taurstn(vstn[j]) xcastn[1..8]'=phixcastn*epsxcastn*(-icastn(vstn[j])-itstn(vstn[j],rstn[j])-kcastn*xcastn[j]) sstn[1..8]'=alphastn*(1-sstn[j])*hminfstn(vstn[j]-thtgstn)-betastn*sstn[j]
# GPe equations
vgpe[1..8]'=(-itgp(vgpe[j],rgpe[j])-inagp(vgpe[j],hgpe[j])-ikgp(vgpe[j],ngpe[j])-iahpgp(vgpe[j],xcagpe[j])-icagp(vgpe[j])-ilgp(vgpe[j])+iappgpe(t)-igpe2gpe[j]-istn2gpe[j]+[j]*im0gpe)/cmgp ngpe[1..8]'=phingp*(ninfgp(vgpe[j])-ngpe[j])/taungp(vgpe[j]) hgpe[1..8]'=phihgp*(hinfgp(vgpe[j])-hgpe[j])/tauhgp(vgpe[j]) rgpe[1..8]'=phirgp*(rinfgp(vgpe[j])-rgpe[j])/taurggp xcagpe[1..8]'=epsxcagp*(-icagp(vgpe[j])-itgp(vgpe[j],rgpe[j])-kcagp*xcagpe[j]) sgpe[1..8]'=alphagp*(1-sgpe[j])*hminfgp(vgpe[j]-thtggp)-betagpe*sgpe[j]
# GPi equations
vgpi[1..8]'=(-itgp(vgpi[j],rgpi[j])-inagp(vgpi[j],hgpi[j])-ikgp(vgpi[j],ngpi[j])-iahpgp(vgpi[j],xcagpi[j])-icagp(vgpi[j])-ilgp(vgpi[j])+iappgpi-istn2gpi[j])/cmgp ngpi[1..8]'=phingp*(ninfgp(vgpi[j])-ngpi[j])/taungp(vgpi[j]) hgpi[1..8]'=phihgp*(hinfgp(vgpi[j])-hgpi[j])/tauhgp(vgpi[j]) rgpi[1..8]'=phirgp*(rinfgp(vgpi[j])-rgpi[j])/taurggp xcagpi[1..8]'=epsxcagp*(-icagp(vgpi[j])-itgp(vgpi[j],rgpi[j])-kcagp*xcagpi[j]) sgpi[1..8]'=alphagp*(1-sgpi[j])*hminfgp(vgpi[j]-thtggp)-betagpi*sgpi[j]
# Thl equations
vthl1'=(-ilthl(vthl1)-inathl(vthl1,hthl1)-ikthl(vthl1,hthl1)-itthl(vthl1,rthl1)+ismthl(t)-igpi2thl1)/cmthl rthl1'=phirthl*(rinfthl(vthl1)-rthl1)/taurthl(vthl1) hthl1'=phihthl*(hinfthl(vthl1)-hthl1)/tauhthl(vthl1)
vthl2'=(-ilthl(vth


Rules and equations
- d(vthl1)/dt = (-ilthl(vthl1) - inathl(vthl1, hthl1) - ikthl(vthl1, hthl1) - itthl(vthl1, rthl1) + ismthl(t) - igpi2thl1) / cmthl
- d(rthl1)/dt = phirthl * (rinfthl(vthl1) - rthl1) / taurthl(vthl1)
- d(hthl1)/dt = phihthl * (hinfthl(vthl1) - hthl1) / tauhthl(vthl1)
- d(vthl2)/dt = (-ilthl(vthl2) - inathl(vthl2, hthl2) - ikthl(vthl2, hthl2) - itthl(vthl2, rthl2) + ismthl(t) - igpi2thl2) / cmthl
- d(rthl2)/dt = phirthl * (rinfthl(vthl2) - rthl2) / taurthl(vthl2)
- d(hthl2)/dt = phihthl * (hinfthl(vthl2) - hthl2) / tauhthl(vthl2)
- (variable not named in the file) = ggpe2gpen + (ggpe2gpep - ggpe2gpen) * heav(t - tpark)
- (variable not named in the file) = iappgpen + (iappgpep - iappgpen) * heav(t - tpark)
- (variable not named in the file) = imhfsstn * ym(sin(2 * pi * t / tmhfs)) * (1 - ym(sin(2 * pi * (t + whfs) / tmhfs))) * heav(t - thfs)
- (variable not named in the file) = imsmthl * ym(sin(2 * pi * (t - dsmthl) / tmsmthl)) * (1 - ym(sin(2 * pi * (t - dsmthl + wsmthl) / tmsmthl)))
- epsxcagp = 0.0001
- (variable not named in the file) = 1 / (1 + exp((-(v - thtmstn)) / sigmstn))
- (variable not named in the file) = 1 / (1 + exp((v - ththstn) / sighstn))
- (variable not named in the file) = 1 / (1 + exp((-(v - thtnstn)) / signstn))
- (variable not named in the file) = 1 / (1 + exp((-(v - thtsstn)) / sigsstn))
- (variable not named in the file) = 1 / (1 + exp((-(v - thtastn)) / sigastn))
- (variable not named in the file) = 1 / (1 + exp((-(r - thtbstn)) / sigbstn)) - 1 / (1 + exp(thtbstn / sigbstn))
- (variable not named in the file) = 1 / (1 + exp((v - thtrstn) / sigrstn))
- (variable not named in the file) = tauh0stn + tauh1stn / (1 + exp((v - ththtaustn) / sightaustn))
- (variable not named in the file) = taun0stn + taun1stn / (1 + exp((v - thtntaustn) / signtaustn))
- (variable not named in the file) = taur0stn + taur1stn / (1 + exp((v - thtrtaustn) / sigrtaustn))
- (variable not named in the file) = 1 / (1 + exp((-(v - thtghmstn)) / sigghmstn))
- (variable not named in the file) = 1 / (1 + exp((-(vg - thtmgp)) / sigmgp))
- (variable not named in the file) = 1 / (1 + exp((vg - ththgp) / sighgp))
- (variable not named in the file) = 1 / (1 + exp((-(vg - thtngp)) / signgp))
- (variable not named in the file) = 1 / (1 + exp((-(vg - thtsgp)) / sigsgp))
- (variable not named in the file) = 1 / (1 + exp((-(vg - thtagp)) / sigagp))
- (variable not named in the file) = 1 / (1 + exp((vg - thtrgp) / sigrgp))
- (variable not named in the file) = tauh0gp + tauh1gp / (1 + exp((vg - ththtaugp) / sightaugp))
- (variable not named in the file) = taun0gp + taun1gp / (1 + exp((vg - thtntaugp) / signtaugp))
- (variable not named in the file) = 1 / (1 + exp((-(vg - thtghmgp)) / sigghmgp))
- (variable not named in the file) = 1 / (1 + exp((-(v - thtmthl)) / sigmthl))
- (variable not named in the file) = 1 / (1 + exp((v - thththl) / sighthl))
- (variable not named in the file) = 1 / (1 + exp((-(v - thtpthl)) / sigpthl))
- (variable not named in the file) = 1 / (1 + exp((v - thtrthl) / sigrthl))
- (variable not named in the file) = ah0thl * exp((-(v - thtahthl)) / sigahthl)
- (variable not named in the file) = bh0thl / (1 + exp((-(v - thtbhthl)) / sigbhthl))
- (variable not named in the file) = 1 / (ahthl(v) + bhthl(v))
- (variable not named in the file) = taur0thl + taur1thl * exp((-(v - thtrtauthl)) / sigrtauthl)
- (variable not named in the file) = 1 / (1 + exp((-v) / sigym))
- (variable not named in the file) = glstn * (v - vlstn)
- (variable not named in the file) = gnastn * minfstn(v)^3 * h * (v - vnastn)
- (variable not named in the file) = gkstn * n^4 * (v - vkstn)
- (variable not named in the file) = gahpstn * (v - vkstn) * xca / (xca + k1stn)
- (variable not named in the file) = gcastn * sinfstn(v)^2 * (v - vcastn)
- (variable not named in the file) = gtstn * ainfstn(v)^3 * binfstn(r)^2 * (v - vcastn)
- sgpe2stn1 = sgpe5 + sgpe2
- sgpe2stn2 = sgpe6 + sgpe1
- sgpe2stn3 = sgpe8 + sgpe4
- sgpe2stn4 = sgpe7 + sgpe3
- sgpe2stn5 = sgpe2 + sgpe6
- sgpe2stn6 = sgpe1 + sgpe5
- sgpe2stn7 = sgpe3 + sgpe8
- sgpe2stn8 = sgpe4 + sgpe7
- (variable not named in the file) = glgp * (v - vlgp)
- (variable not named in the file) = gnagp * minfgp(v)^3 * h * (v - vnagp)
- (variable not named in the file) = gkgp * n^4 * (v - vkgp)
- (variable not named in the file) = gahpgp * (v - vkgp) * xcag / (xcag + k1gp)
- (variable not named in the file) = gcagp * sinfgp(v)^2 * (v - vcagp)
- (variable not named in the file) = gtgp * ainfgp(v)^3 * r * (v - vcagp)
- sgpe2gpe1 = sgpe2 + sgpe3
- sgpe2gpe2 = sgpe1 + sgpe5
- sgpe2gpe3 = sgpe4 + sgpe8
- sgpe2gpe4 = sgpe3 + sgpe1
- sgpe2gpe5 = sgpe6 + sgpe7
- sgpe2gpe6 = sgpe5 + sgpe2
- sgpe2gpe7 = sgpe8 + sgpe3
- sgpe2gpe8 = sgpe7 + sgpe4
- sstn2gpe1 = sstn8 + sstn4
- sstn2gpe2 = sstn7 + sstn3
- sstn2gpe3 = sstn1 + sstn5
- sstn2gpe4 = sstn2 + sstn6
- sstn2gpe5 = sstn4 + sstn8
- sstn2gpe6 = sstn3 + sstn7
- sstn2gpe7 = sstn5 + sstn2
- sstn2gpe8 = sstn6 + sstn1
- (variable not named in the file) = glthl * (v - vlthl)
- (variable not named in the file) = gnathl * minfthl(v)^3 * h * (v - vnathl)
- (variable not named in the file) = gkthl * (0.75 * (1 - h))^4 * (v - vkthl)
- (variable not named in the file) = gtthl * pinfthl(v)^2 * r * (v - vtthl)
- sgpi2thl1 = sgpi1 + sgpi2 + sgpi5 + sgpi6
- sgpi2thl2 = sgpi3 + sgpi4 + sgpi7 + sgpi8
- aismthl = ismthl(t)
- asgpi2thl1 = sgpi2thl1
- asgpi2thl2 = sgpi2thl2
- aigpi2thl1 = igpi2thl1
- aigpi2thl2 = igpi2thl2
- aihfsstn = ihfsstn(t)

Functions
- max(x, y) = {x if x > y; otherwise y}
- min(x, y) = {x if x < y; otherwise y}
- heav(x) = {0 if x < 0; 1 if x > 0}

Parameters
tpark = 5000; ggpe2gpen = 1; ggpe2gpep = 0; iappgpen = -0.5; iappgpep = -2.3; thfs = 10000; imhfsstn = 171.4; tmhfs = 6; whfs = 0.3; imsmthl = 8; tmsmthl = 25; wsmthl = 5
dsmthl = 80; cmstn = 1; glstn = 2.25; vlstn = -60; gnastn = 37.5; vnastn = 55; thtmstn = -30; sigmstn = 15; ththstn = -39; sighstn = 3.1; tauh0stn = 1; tauh1stn = 500
ththtaustn = -57; sightaustn = 3; phihstn = 0.75; gkstn = 45; vkstn = -80; thtnstn = -32; signstn = 8; taun0stn = 1; taun1stn = 100; thtntaustn = -80; signtaustn = 26; phinstn = 0.75
gcastn = 0.5; vcastn = 140; thtsstn = -39; sigsstn = 8; gtstn = 0.5; thtastn = -63; sigastn = 7.8; thtbstn = 0.25; sigbstn = 0.07; thtrstn = -67; sigrstn = 2; taur0stn = 7.1
taur1stn = 17.5; thtrtaustn = 68; sigrtaustn = 2.2; phirstn = 0.5; gahpstn = 9; k1stn = 15; kcastn = 22.5; phixcastn = 0.75; epsxcastn = 5e-05; alphastn = 5; betastn = 1; thtgstn = 30
thtghmstn = -39; sigghmstn = 8; ggpe2stn = 0.9; vgpe2stn = -100; im0stn = 2; cmgp = 1; glgp = 0.1; vlgp = -55; gnagp = 120; vnagp = 55; thtmgp = -37; sigmgp = 10
ththgp = -58; sighgp = 12; tauh0gp = 0.05; tauh1gp = 0.27; ththtaugp = -40; sightaugp = 12; phihgp = 0.05; gkgp = 30; vkgp = -80; thtngp = -50; signgp = 14; taun0gp = 0.05
taun1gp = 0.27; thtntaugp = -40; signtaugp = 12; phingp = 0.05; gcagp = 0.1; vcagp = 120; thtsgp = -35; sigsgp = 2; gtgp = 0.5; thtagp = -57; sigagp = 2; thtrgp = -70
sigrgp = 2; taurggp = 30; phirgp = 1; gahpgp = 30; k1gp = 30; kcagp = 20; alphagp = 2; thtggp = 20; thtghmgp = -57; sigghmgp = 2; betagpe = 0.04; gstn2gpe = 0.3
vstn2gpe = 0; vgpe2gpe = -80; im0gpe = 0.3; betagpi = 0.08; gstn2gpi = 1; vstn2gpi = 0; thtstn2gpi = 0; iappgpi = -1.2; cmthl = 1; glthl = 0.05; vlthl = -70; gnathl = 3
vnathl = 50; thtmthl = -37; sigmthl = 7; thththl = -41; sighthl = 4; ah0thl = 0.128; thtahthl = -46; sigahthl = 18; bh0thl = 4; thtbhthl = -23; sigbhthl = 5; phihthl = 1
gkthl = 5; vkthl = -90; gtthl = 5; vtthl = 0; thtpthl = -60; sigpthl = 6.2; thtrthl = -84; sigrthl = 4; taur0thl = 28; taur1thl = 1; thtrtauthl = -25; sigrtauthl = 10.5
phirthl = 2.5; ggpi2thl = 0.15; vgpi2thl = -85; sigym = 0.001; VSTN1 = -70.2963; VSTN2 = -69.4563; VSTN3 = -61.5723; VSTN4 = -57.4295; VSTN5 = -68.2614; VSTN6 = -64.8476; VSTN7 = -59.9403; VSTN8 = -36.1385
HSTN1 = 0.14555; HSTN2 = 0.163455; HSTN3 = 0.318973; HSTN4 = 0.28762; HSTN5 = 0.267457; HSTN6 = 0.320132; HSTN7 = 0.117124; HSTN8 = 0.180704; NSTN1 = 0.194211; NSTN2 = 0.176418; NSTN3 = 0.0308055; NSTN4 = 0.0366864
NSTN5 = 0.0736897; NSTN6 = 0.11701; NSTN7 = 0.262107; NSTN8 = 0.264685; RSTN1 = 0.536373; RSTN2 = 0.520502; RSTN3 = 0.679055; RSTN4 = 0.650898; RSTN5 = 0.338385; RSTN6 = 0.388866; RSTN7 = 0.496306; RSTN8 = 0.475578
XCASTN1 = 0.517794; XCASTN2 = 0.522442; XCASTN3 = 0.465912; XCASTN4 = 0.483424; XCASTN5 = 0.493042; XCASTN6 = 0.510631; XCASTN7 = 0.485044; XCASTN8 = 0.48953; SSTN1 = 0.00224537; SSTN2 = 0.00248648; SSTN3 = 0.00606713; SSTN4 = 0.00857157
SSTN5 = 0.00286789; SSTN6 = 0.00433317; SSTN7 = 0.00724871; SSTN8 = 0.0420702; VGPE1 = -76.1986; VGPE2 = -75.6525; VGPE3 = -74.0418; VGPE4 = -72.2732; VGPE5 = -69.6575; VGPE6 = -69.4627; VGPE7 = -68.6674; VGPE8 = -67.9677
NGPE1 = 0.145252; NGPE2 = 0.17283; NGPE3 = 0.152516; NGPE4 = 0.168569; NGPE5 = 0.186758; NGPE6 = 0.202161; NGPE7 = 0.201749; NGPE8 = 0.209555; HGPE1 = 0.813566; HGPE2 = 0.785506; HGPE3 = 0.791818; HGPE4 = 0.767782
HGPE5 = 0.750293; HGPE6 = 0.738455; HGPE7 = 0.732193; HGPE8 = 0.72335; RGPE1 = 0.928364; RGPE2 = 0.885071; RGPE3 = 0.867377; RGPE4 = 0.770515; RGPE5 = 0.644372; RGPE6 = 0.454949; RGPE7 = 0.631345; RGPE8 = 0.597852
XCAGPE1 = 0.115529; XCAGPE2 = 0.0808342; XCAGPE3 = 0.112042; XCAGPE4 = 0.105986; XCAGPE5 = 0.0803161; XCAGPE6 = 0.0516374; XCAGPE7 = 0.0848456; XCAGPE8 = 0.0918613; SGPE1 = 0.404857; SGPE2 = 0.490073; SGPE3 = 0.167682; SGPE4 = 0.139312
SGPE5 = 0.394339; SGPE6 = 0.475189; SGPE7 = 0.434398; SGPE8 = 0.454479; VGPI1 = -71.0736; VGPI2 = -71.1389; VGPI3 = -68.8917; VGPI4 = -68.6869; VGPI5 = -70.3278; VGPI6 = -70.7183; VGPI7 = -72.0199; VGPI8 = -69.3594
NGPI1 = 0.180722; NGPI2 = 0.181541; NGPI3 = 0.200788; NGPI4 = 0.20055; NGPI5 = 0.191748; NGPI6 = 0.183064; NGPI7 = 0.185904; NGPI8 = 0.181076; HGPI1 = 0.749877; HGPI2 = 0.748553; HGPI3 = 0.7201; HGPI4 = 0.720451
HGPI5 = 0.733436; HGPI6 = 0.746464; HGPI7 = 0.76231; HGPI8 = 0.758109; RGPI1 = 0.691937; RGPI2 = 0.6408; RGPI3 = 0.472388; RGPI4 = 0.48599; RGPI5 = 0.355372; RGPI6 = 0.630602; RGPI7 = 0.651523; RGPI8 = 0.710702
XCAGPI1 = 0.0688795; XCAGPI2 = 0.0691892; XCAGPI3 = 0.0494524; XCAGPI4 = 0.0518861; XCAGPI5 = 0.050736; XCAGPI6 = 0.0721027; XCAGPI7 = 0.0548728; XCAGPI8 = 0.0702877; SGPI1 = 0.0266029; SGPI2 = 0.0185809; SGPI3 = 4.31693e-06; SGPI4 = 7.47217e-06
SGPI5 = 0.000412463; SGPI6 = 0.0294444; SGPI7 = 0.22859; SGPI8 = 0.153666; VTHL1 = -61.5833; RTHL1 = 0.0520748; HTHL1 = 0.952265; VTHL2 = -74.5723; RTHL2 = 0.0276765; HTHL2 = 0.958151; vthl1; rthl1
hthl1; vthl2; rthl2; hthl2